A compound

[Properties]
- Formula: C5H8O4
- Exact mass: 132.0423
- Mol weight: 132.11

[Reactions]
- 5-Oxopentanoate + NAD+ + H2O <=> this compound + NADH + H+ (R02401, EC 1.2.1.20)
- ATP + this compound + CoA <=> ADP + Orthophosphate + Glutaryl-CoA (R02402, EC 6.2.1.6)
- (7R)-7-(4-Carboxybutanamido)cephalosporanate + H2O <=> 7-Aminocephalosporanic acid + this compound (R07402, EC 3.5.1.93)
- 5-Oxopentanoate + NADP+ + H2O <=> this compound + NADPH + H+ (R10982, EC 1.2.1.-)
- this compound + 2-Oxoglutarate + Oxygen <=> (S)-2-Hydroxyglutarate + Succinate + CO2 (R12216, EC 1.14.11.64)
- this compound + Succinyl-CoA <=> Glutaryl-CoA + Succinate (R13035, EC 2.8.3.-)

[Pathways]
- Fatty acid degradation (map00071)
- Lysine degradation (map00310)
- Metabolic pathways (map01100)
- Microbial metabolism in diverse environments (map01120)

[Modules]
- Lysine degradation, bacteria, L-lysine => succinate (M00956)
- Lysine degradation, bacteria, L-lysine => this compound => succinate/acetyl-CoA (M00957)

[Classification]
- Compounds with biological roles > Organic acids > Carboxylic acids > Dicarboxylic acids
- Lipids > FA  Fatty acyls > FA01 Fatty Acids and Conjugates > FA0117 Dicarboxylic acids

The compound described above: Glutarate
KEGG compound C00489
Also called: Glutaric acid; Pentanedioic acid; 1,3-Propanedicarboxylic acid

[Cross-references]
- CAS: 110-94-1
- PubChem: 3772
- ChEBI: 17859
- LIPIDMAPS: LMFA01170046
- KNApSAcK: C00001184
- PDB-CCD: GUA[PDBj]
- J-GLOBAL: J40.077G
